MNXR111850: R08297

Reaction: 3-Hydroxylidocaine (MNXM6814) = 3-Hydroxymonoethylglycinexylidide (MNXM6815)
Not balanced or not checked.

The same reaction in each source database:
- KEGG R08297: 3-Hydroxylidocaine <=> 3-Hydroxymonoethylglycinexylidide
- ModelSEED rxn11825 (R08297): 3-Hydroxylidocaine = 3-Hydroxymonoethylglycinexylidide
